fubp1 (ZFIN:ZDB-GENE-040426-2159)
GO-CAM causal activity model. Organism: Danio rerio.

Annotated activities:
- fubp1 acts causally upstream of or within regulation of gene expression [PMID 26839368]